Druggable Molecular Pathways in Chronic Lymphocytic Leukemia
Druggable Molecular Pathways in Chronic Lymphocytic Leukemia. Mohammad Almasri, et al. Life (Basel). 2022 Feb;12(2):283. PMC8875960, F1

Targeting the B cell receptor (BCR) signaling pathway. The BCR is constituted of a membrane immunoglobulin attached to the CD79a/CD79b complex. The antigen binding leads to the interaction between the ITAM domain of CD79a/CD79b and the Syk and Lyn kinases. This interaction triggers the downstream BCR signaling cascade. BTK and PI3K play a pivotal role in the BCR cascade and drugs that inhibit these two molecules are represented in the figure. TF, transcription factors.

Automatic matches of the figure's words to Homo sapiens gene names (unchecked): BCR, CD79A, LYN, BTK, PLCG2, TF
